1-amino-4-hydroxyanthraquinone
Homo sapiens, Comparative Toxicogenomics Database, MeSH C104305

Interactions in context:
- 1-amino-4-hydroxyanthraquinone binds to and results in increased activity of ESR1 protein (PMID 20707409)
